SSB (Single Strand Break)
Signalling relations curated in SPIKE. Organism: Homo sapiens.
Single Strand Break is a break ib the DNAs' sugar-phosphate backbone

- Upstream: TDP1 activates (+) the regulation of End of the repair process by SSB, acting on SSB [Chiang 2010, PMID 20009512]
- Upstream: APLF activates (+) the regulation of End of the repair process by SSB by mrna stability, acting on SSB [Kanno 2007, PMID 17396150]
- Upstream: APTX activates (+) the regulation of End of the repair process by SSB, acting on SSB [Ahel 2006, PMID 16964241]
- Upstream: UV activates (+) SSB [Folkard 2002, PMID 12194268]
- Upstream: X-rays activates (+) SSB by mrna stability [Eschenbrenner 2007, PMID 17729163]
- Upstream: IR activates (+) SSB [Jones 1994, PMID 8184001]
- Upstream: MUTL-alpha activates (+) SSB [Kadyrov 2006, PMID 16873062] [Wimmer 2008, PMID 18709565]
- Upstream: EXO1 activates (+) the regulation of ssDNA by SSB, acting on SSB [Buermeyer 1999, PMID 10690417]
- Upstream: DNA Polymerase delta tetramer activates (+) the regulation of ssDNA by SSB by mrna stability, acting on SSB [Iyer 2006, PMID 16464007]
- Upstream: mismatched  DNA bases activates (+) SSB [Iyer 2006, PMID 16464007]
- Upstream: TREX1 activates (+) the regulation of ssDNA by SSB, acting on SSB [Wang 2009, PMID 19617005] [Hegde 2010, PMID 20714778]
- Upstream: TOP1 activates (+) SSB [Malanga 2004, PMID 14699148]
- Upstream: FEN1 activates (+) the regulation of ssDNA by SSB, acting on SSB [Zharkov 2008, PMID 18259689]
- Upstream: NEIL2 activates (+) the regulation of End of the repair process by SSB, acting on SSB [Zharkov 2008, PMID 18259689]
- Upstream: 911-complex activates (+) the regulation of End of the repair process by SSB by physical interaction, acting on SSB [Zharkov 2008, PMID 18259689]
- Upstream: PCNA-RFC activates (+) the regulation of End of the repair process by SSB by physical interaction, acting on SSB [Zharkov 2008, PMID 18259689]
- Upstream: NEIL1 activates (+) the regulation of End of the repair process by SSB by mrna stability, acting on SSB [Zharkov 2008, PMID 18259689]
- Upstream: mitochondrial POLG activates (+) the regulation of End of the repair process by SSB, acting on SSB [Maynard 2009, PMID 18978338]
- Upstream: PNKP activates (+) the regulation of End of the repair process by SSB, acting on SSB [Zharkov 2008, PMID 18259689]
- Upstream: POLB activates (+) the regulation of End of the repair process by SSB, acting on SSB [McCullough 1999, PMID 10872450]
- Upstream: LIG1 activates (+) the regulation of End of the repair process by SSB, acting on SSB [McCullough 1999, PMID 10872450]
- Upstream: LIG3 activates (+) the regulation of End of the repair process by SSB, acting on SSB [McCullough 1999, PMID 10872450]
- Upstream: DNA polymerase epsilon activates (+) the regulation of End of the repair process by SSB by mrna stability, acting on SSB [McCullough 1999, PMID 10872450]
- Upstream: DNA Polymerase delta tetramer activates (+) the regulation of End of the repair process by SSB, acting on SSB [McCullough 1999, PMID 10872450]
- Upstream: AP activates (+) SSB [McCullough 1999, PMID 10872450]
- Downstream: SSB activates (+) PARP2 by physical interaction [Polo 2010, PMID 20693977]
- Downstream: SSB activates (+) PARP1 by physical interaction [B?rkle 2001, PMID 11536292] [Xu 2008, PMID 18423806]
- Downstream: SSB activates (+) ssDNA [Zharkov 2008, PMID 18259689]
- Downstream: SSB activates (+) End of the repair process [McCullough 1999, PMID 10872450]
- Interacts with: UV [PMID 3186939]; PARP1 (CHIP) [PMID 12637553]; TOP1 [PMID 14699148]